Regulation of voltage-gated sodium channel activity enabled by scn4aa Drer
GO-CAM causal activity model. Organism: Danio rerio.

Activities:
1. activity of scn4aa [PMID 40273189]
   is causally upstream of or within regulation of voltage-gated sodium channel activity [PMID 40273189]
2. activity of scn4ab [PMID 40273189]
   is causally upstream of or within regulation of voltage-gated sodium channel activity [PMID 40273189]

Gene products: scn4aa, scn4ab